Relations of Homo sapiens NELFCD in Comparative Toxicogenomics Database, through Pathway Commons
Gene-to-gene relations here were derived automatically, often by joining two papers through a shared chemical. They need not mean that one gene acts on the other.

NELFCD has its expression controlled by FGF2 [PMID 37664457].
NELFCD is affected by 2,2',4,4'-Tetrabromodiphenyl ether [PMID 31675489]; 2,4,6-tribromophenol [PMID 31675489]; 3,3',5,5'-tetrabromobisphenol A [PMID 31675489]; 3-methylcholanthrene [PMID 20348232]; CGP 52608 [PMID 28238834]; Resveratrol [PMID 23557933]; carbamazepine [PMID 25979313]; decabromodiphenyl ether [PMID 31675489]; ivermectin [PMID 32959892]; lead(0) [PMID 28903495]; paracetamol [PMID 29067470]; sunitinib [PMID 31533062]; tert-butyl hydroperoxide [PMID 15336504]; valproic acid [PMID 19101580, 25979313].
NELFCD is in a complex with AHR; RORA.